AMP‐dependent protein kinase (AMPK) signalling pathway
A systems medicine approach reveals disordered immune system and lipid metabolism in multiple sclerosis patients. M. Pazhouhandeh, et al. Clin Exp Immunol. 2018 Apr;192(1):18-32. PMC5842404, F4

The AMP‐dependent protein kinase (AMPK) signalling pathway. MS patients receiving disease‐modifying therapy (RP)‐specific proteins and pathways are shown as colored boxes in the AMPK signalling pathway taken from the KEGG database . SP = signalling pathway. [Colour figure can be viewed at wileyonlinelibrary.com]

Possible Homo sapiens genes, matched automatically to the figure's text: EP300, LPO, BED, INA
